# slc24
Organism: Homo sapiens
Source: Surfaceome, functional category of intercellular communication
Parent category: transporter

Members (5):
SLC24A2, SLC24A3, SLC24A4, SLC24A5, SLC8B1